A lipid-related gene of Caenorhabditis elegans (LIPID MAPS Proteome Database).

Similarity: Belongs to the glycosyl hydrolase 35 family.
GO function: beta-galactosidase activity (IEA)
GO process: carbohydrate metabolic process (IEA)
Domains: Beta-galactosidase 1-like; Galactose-binding domain-like; Glycoside hydrolase superfamily; Glycoside hydrolase, catalytic domain; Glycoside hydrolase, family 35

The entry described above is H22K11.2, Protein H22K11.2 (Caenorhabditis elegans).